A compound

Properties:
* Formula: (C19H32O15)n

Reactions:
* S-Adenosyl-L-methionine + 1,4-alpha-D-Glucooligosaccharide <=> S-Adenosyl-L-homocysteine + this compound (R04396, EC 2.1.1.18)

The compound described above: Oligosaccharide containing 6-methyl-D-glucose units
KEGG compound C04725
Also called: 1,4-alpha-D-Glucooligosaccharide containing 6-O-methyl-D-glucose units

Comment:
* Generic compound in reaction hierarchy

Cross-references:
* PubChem: 7296
* ChEBI: 16041
